acyl carrier protein metabolism

Source: MetaCyc pathway diagram

Identifier: PWY-6012

Processes:
1. an apo acyl-carrier protein + coenzyme A => a holo acyl-carrier protein + 3',5'-ADP + H+
   catalysed by: AcpT; AcpS (needs or is activated by Mg2+) (inhibited by potassium chloride, ammonium sulfate, AcpP); Sfp; L-aminoadipate-semialdehyde dehydrogenase-phosphopantetheinyl transferase
2. a holo acyl-carrier protein + H2O => 4'-phosphopantetheine + H+ + an apo acyl-carrier protein
   catalysed by: AcpH
